glycopeptidolipid biosynthesis protein
KEGG ortholog K16228
Symbol: mps1

Functional classification
- KEGG Orthology (KO) > Not Included in Pathway or Brite > Unclassified: metabolism > Lipid metabolism

References
- Tatham E et al. Production of mycobacterial cell wall glycopeptidolipids requires a member of the MbtH-like protein family. BMC Microbiol 12:118 (2012) PMID:22726990
